Type: protein
Organism: Homo sapiens

Targets:
[this protein] up-regulates the quantity of calcitetrol (small molecule) by chemical modification. PMID 30080183
[this protein] up-regulates the quantity of propan-2-ol (small molecule) by chemical modification. PMID 30080183
[this protein] down-regulates the quantity of calcitriol (small molecule) by chemical modification. PMID 30080183

Regulator: CYP24A1
Identifier: Q07973
Protein name: 1,25-dihydroxyvitamin D(3) 24-hydroxylase, mitochondrial